3-oxo-D5-steroids (cpd22071) in ModelSEED biochemistry

formula C19H27OR, charge 0; SMILES *C1CCC2C3CC=C4CC(=O)CCC4(C)C3CCC12C

Synonyms: 3-keto-Delta(5)-steroid; 3-keto-Delta(5)-steroids; 3-oxo Delta(5)-steroids; a 3-oxo-Delta(5)-steroid; a 3-oxo-delta5-steroid

MetaCyc 3-oxo-D5-steroids; ChEBI 47907

Formed in:
- NAD + 3b-hydroxy-D5-steroids <=> NADH + H+ + 3-oxo-D5-steroids (rxn16856, EC 1.1.1.145)
- NADP + 3b-hydroxy-D5-steroids <=> NADPH + H+ + 3-oxo-D5-steroids (rxn54176)
Consumed in:
- 3-oxo-D5-steroids <=> 3-Oxo-Delta-4-Steroids (rxn27218, EC 5.3.3.1)